MNXR136359: CDP-alcohol phosphatidyltransferase (glycerol 1-phosphate) (hydroxy)

Reaction: CMP (MNXM1103302) + 2-O-(3'-hydroxy)geranyl-3-O-geranyl-sn-glycerol-1-phospho-3'-sn-glycerol phosphate (MNXM91918) = sn-glycerol 3-phosphate (MNXM66) + CDP-2-O-(3'-hydroxy)geranyl-3-O-geranyl-sn-glycerol (MNXM91139)
Not balanced or not checked.
Compounds:
- CMP (MNXM1103302; chebi:60377), C9H12N3O8P, charge -2, SMILES NC1=NC(=O)N([C@@H]2O[C@H](COP(=O)([O-])[O-])[C@@H](O)[C@H]2O)C=C1
- 2-O-(3'-hydroxy)geranyl-3-O-geranyl-sn-glycerol-1-phospho-3'-sn-glycerol phosphate (MNXM91918; biggM:3hdggpgp)
- sn-glycerol 3-phosphate (MNXM66; chebi:57597), C3H7O6P, charge -2, SMILES O=P([O-])([O-])OC[C@H](O)CO
- CDP-2-O-(3'-hydroxy)geranyl-3-O-geranyl-sn-glycerol (MNXM91139; biggM:3hcdgggp)

The same reaction in each source database:
- ModelSEED rxn10455 (CDP-alcohol phosphatidyltransferase (glycerol 1-phosphate) (hydroxy); CDGGGPP4): Glycerol-3-phosphate + CDP-2-O-(3'-hydroxy)geranyl-3-O-geranyl-sn-glycerol = CMP + H+ + 2-O-(3'-hydroxy)geranyl-3-O-geranyl-sn-glycerol-1-phospho-3'-sn-glycerol phosphate
